Ortholog: Straboviridae ribonucleoside-diphosphate reductase subunit alpha
KEGG ortholog K26039
Symbol: nrdA
EC: 1.17.4.1

[Functional classification]
* KEGG Orthology (KO) > Brite Hierarchies > Viral protein families > Viral proteins
* Enzymes > 1. Oxidoreductases > 1.17  Acting on CH or CH2 groups > 1.17.4  With a disulfide as acceptor > 1.17.4.1  ribonucleoside-diphosphate reductase
* Viral proteins > dsDNA viruses (phages) > Escherichia phage

[Cross-references]
* GO: 0004748

[References]
* Tseng MJ et al. Total sequence, flanking regions, and transcripts of bacteriophage T4 nrdA gene, coding for alpha chain of ribonucleoside diphosphate reductase. J Biol Chem 263:16242-51 (1988) PMID:2846540
